Reaction: ADP + Phosphate + L-Glutamate + L-Glutaminyl-tRNA(Gln) <-> ATP + L-Glutamine + L-Glutamyl-tRNA(Gln) (SABIO-RK)

Streptococcus pyogenes: glutaminyl-tRNA synthase (glutamine-hydrolysing) (EC 6.3.5.7).
  - L-Glutamine + ATP + L-Glutamyl-tRNA(Gln) => L-Glutaminyl-tRNA(Gln) + L-Glutamate + Phosphate + ADP; rate law Competitive inhibition; recombinant; pH 7, 23 °C; concentration(ATP) 0.001 M, concentration(unknown compound) 8.5e-09 M, concentration(L-Glutamyl-tRNA(Gln)) 1e-05 M, IC50(gamma-Glutamyl boronic acid) 1.6e-06 M, Ki(gamma-Glutamyl boronic acid) 7.3e-08 ± 1.3e-08 M, concentration(L-Glutamine) 2e-06 to 0.001 M, concentration(gamma-Glutamyl boronic acid) 0 to 3e-07 M
Streptococcus pyogenes: glutaminyl-tRNA synthase (glutamine-hydrolysing) (EC 6.3.5.7). Source: Mechanistic studies of reaction coupling in Glu-tRNAGln amidotransferase (PMID 11371208).
  - L-Glutamine + L-Glutamyl-tRNA(Gln) + ATP => L-Glutamate + L-Glutaminyl-tRNA(Gln) + Phosphate + ADP; rate law Michaelis-Menten; recombinant; pH 7, 22 °C; Km(L-Glutamine) 2.51e-05 ± 7.8e-06 M, concentration(L-Glutamyl-tRNA(Gln)) 1e-05 M, concentration(unknown compound) 8.3e-09 M, concentration(ATP) 0.001 M, kcat 0.96 ± 0.22 s^-1, kcat/Km(L-Glutamine) 3.8e+04 M^-1 s^-1
  - L-Glutamine + L-Glutamyl-tRNA(Gln) + ATP => L-Glutaminyl-tRNA(Gln) + Phosphate + L-Glutamate + ADP; rate law Michaelis-Menten; recombinant; pH 7, 22 °C; Km(L-Glutamine) 1.59e-05 ± 6.8e-06 M, concentration(unknown compound) 8.3e-09 M, concentration(L-Glutamyl-tRNA(Gln)) 1e-05 M, kcat/Km(L-Glutamine) 3.2e+04 M^-1 s^-1, kcat 0.51 ± 0.16 s^-1, concentration(ATP) 0.001 M
  - ATP + L-Glutamine + L-Glutamyl-tRNA(Gln) => ADP + Phosphate + L-Glutaminyl-tRNA(Gln) + L-Glutamate; rate law Michaelis-Menten; recombinant; pH 7, 22 °C; kcat/Km(ATP) 5000 M^-1 s^-1, kcat 0.59 ± 0.03 s^-1, concentration(L-Glutamyl-tRNA(Gln)) 5e-06 M, concentration(unknown compound) 8.3e-09 M, Km(ATP) 0.0001177 ± 2.05e-05 M, concentration(L-Glutamine) 0.0001 M, concentration(ATP) 0 to 0.001 M
  - L-Glutamyl-tRNA(Gln) + L-Glutamine + ATP => L-Glutaminyl-tRNA(Gln) + Phosphate + L-Glutamate + ADP; rate law Michaelis-Menten; recombinant; pH 7, 22 °C; concentration(L-Glutamyl-tRNA(Gln)) 0 to 5e-06 M, Km(L-Glutamyl-tRNA(Gln)) 2e-07 M, concentration(unknown compound) 8.3e-09 M, concentration(ATP) 0.001 M, concentration(L-Glutamine) 0.0001 M
  - ATP + L-Glutamyl-tRNA(Gln) + L-Glutamine => ADP + L-Glutamate + L-Glutaminyl-tRNA(Gln) + Phosphate; inhibited by beta,gamma-Methylene ATP; rate law Inhibition; recombinant; pH 7, 22 °C; concentration(L-Glutamyl-tRNA(Gln)) 5e-06 M, concentration(unknown compound) 8.3e-09 M, kcat 0.3 ± 0.015 s^-1, concentration(ATP) 0.0001 M, IC50(beta,gamma-Methylene ATP) 0.0023 M, concentration(L-Glutamine) 5e-05 M
  - L-Glutamyl-tRNA(Gln) + L-Glutamine + ATP => Phosphate + ADP + L-Glutamate + L-Glutaminyl-tRNA(Gln); rate law Product inhibition; recombinant; pH 7, 22 °C; concentration(unknown compound) 8.3e-09 M, concentration(L-Glutamyl-tRNA(Gln)) 5e-06 M, kcat 0.3 ± 0.015 s^-1, concentration(ATP) 0.0001 M, concentration(L-Glutamine) 5e-05 M, IC50(ADP) 2.6e-05 M
  - ATP + L-Glutamine + L-Glutamyl-tRNA(Gln) => ADP + L-Glutamate + L-Glutaminyl-tRNA(Gln) + Phosphate; inhibited by Adenosine 5-O-(3-thiotriphosphate); rate law Inhibition; recombinant; pH 7, 22 °C; concentration(unknown compound) 8.3e-09 M, kcat 0.3 ± 0.015 s^-1, concentration(ATP) 0.0001 M, concentration(L-Glutamine) 5e-05 M, concentration(L-Glutamyl-tRNA(Gln)) 5e-06 M, IC50(Adenosine 5-O-(3-thiotriphosphate)) 0.00019 M
  - L-Glutamyl-tRNA(Gln) + L-Glutamine + ATP => Phosphate + L-Glutaminyl-tRNA(Gln) + L-Glutamate + ADP; inhibited by Trinitrophenyl-ATP; rate law Inhibition; recombinant; pH 7, 22 °C; concentration(L-Glutamyl-tRNA(Gln)) 5e-06 M, IC50(Trinitrophenyl-ATP) 0.0024 M, concentration(ATP) 0.0001 M, concentration(unknown compound) 8.3e-09 M, concentration(L-Glutamine) 5e-05 M, kcat 0.3 ± 0.015 s^-1
  - ATP + L-Glutamine + L-Glutamyl-tRNA(Gln) => Phosphate + ADP + L-Glutaminyl-tRNA(Gln) + L-Glutamate; rate const. 1.18 ± 0.04 s^-1, concentration(ATP) 0.001 M, concentration(Enzyme) 8.3e-09 M, concentration(L-Glutamine) 0.0001 M, concentration(L-Glutamyl-tRNA(Gln)) 1e-05 M
  - L-Glutamyl-tRNA(Gln) + ATP + L-Glutamine => L-Glutamate + Phosphate + ADP + L-Glutaminyl-tRNA(Gln); concentration(Enzyme) 8.3e-09 M, concentration(L-Glutamyl-tRNA(Gln)) 1e-05 M, concentration(ATP) 0.001 M, concentration(L-Glutamine) 0.0001 M, rate const. 0.6 ± 0.02 s^-1
  - L-Glutamyl-tRNA(Gln) + L-Glutamine + ATP => Phosphate + L-Glutamate + ADP + L-Glutaminyl-tRNA(Gln); concentration(ATP) 0.001 M, rate const. 1.09 ± 0.1 s^-1, concentration(L-Glutamine) 0.0001 M, concentration(Enzyme) 8.3e-09 M, concentration(L-Glutamyl-tRNA(Gln)) 1e-05 M